# lactose
Type: small molecule
Organism: Homo sapiens
Identifier: CHEBI:17716

Curated causal relations that act on it:
TAS1R1-TAS1R3 type 1 taste receptor complex (complex: TAS1R3, TAS1R1) up-regulates the activity of lactose (small molecule) by binding.
  Evidence (PMID 40339581; Homo sapiens): The receptor, composed of two GPCR subunits, one unique (TAS1R2) and one shared with the umami receptor (TAS1R3), has the essential role of detecting and driving appetitive and consummatory responses to the most basic sources of metabolic energy (e.g., glucose, sucrose, lactose, and other sugars). Future studies determining the structure of the sweet receptor in the presence of sucrose, glucose, lactose, and other natural sugars will help uncover the nature of the interactions between the TAS1R2 VFT and sugars, further highlighting the evolutionary refinement and functional versatility of the binding pocket in accommodating such a wide range of millimolar-affinity ligands.

TAS1R2-TAS1R3 type 1 taste receptor complex (complex: TAS1R3, TAS1R2) up-regulates the activity of lactose (small molecule) by binding.
  Evidence (PMID 40339580; Homo sapiens): The receptor, composed of two GPCR subunits, one unique (TAS1R2) and one shared with the umami receptor (TAS1R3), has the essential role of detecting and driving appetitive and consummatory responses to the most basic sources of metabolic energy (e.g., glucose, sucrose, lactose, and other sugars). Future studies determining the structure of the sweet receptor in the presence of sucrose, glucose, lactose, and other natural sugars will help uncover the nature of the interactions between the TAS1R2 VFT and sugars, further highlighting the evolutionary refinement and functional versatility of the binding pocket in accommodating such a wide range of millimolar-affinity ligands.

B4GALT1 (Beta-1,4-galactosyltransferase 1) up-regulates the quantity of lactose (small molecule) by chemical modification.
  Evidence (PMID 16157350; Homo sapiens): Beta-1,4-Galactosyltransferase-I (beta4Gal-T1) transfers galactose from UDP-galactose to N-acetylglucosamine (GlcNAc) residues of the branched N-linked oligosaccharide chains of glycoproteins.

Lactose synthase complex (complex: B4GALT1, LALBA) up-regulates the quantity of lactose (small molecule) by chemical modification.
  Evidence (PMID 34125364; Homo sapiens): The lactose synthase complex is formed by B4GALT1 and LALBA in the Golgi, which then joins glucose and UDP-galactose to form lactose while the UMP moiety is recycled.

D-glucopyranose (small molecule) up-regulates the quantity of lactose (small molecule) as its precursor.
  Evidence (PMID 16157350; Homo sapiens): Beta-1,4-Galactosyltransferase-I (beta4Gal-T1) transfers galactose from UDP-galactose to N-acetylglucosamine (GlcNAc) residues of the branched N-linked oligosaccharide chains of glycoproteins.

UDP-D-galactose (small molecule) up-regulates the quantity of lactose (small molecule) as its precursor.
  Evidence (PMID 16157350; Homo sapiens): Beta-1,4-Galactosyltransferase-I (beta4Gal-T1) transfers galactose from UDP-galactose to N-acetylglucosamine (GlcNAc) residues of the branched N-linked oligosaccharide chains of glycoproteins.